uncharacterized protein
KEGG ortholog K09160

[Functional classification]
* KEGG Orthology (KO) > Not Included in Pathway or Brite > Poorly characterized > Function unknown

[Genes in model organisms]
* Escherichia coli K-12 MG1655: ycgN
* Pseudomonas aeruginosa PAO1: PA1299

[Cross-references]
* COG: COG2983
